Type: protein
Organism: Homo sapiens

Curated causal relations that act on it:
CEBPB (CCAAT/enhancer-binding protein beta) increases the expression of [this protein] by transcriptional regulation (indirect).
  Evidence (PMID 8093246; Homo sapiens, hepatoma cell): C/EBP beta can regulate PEPCK gene transcription by acting through the CRE and that C/EBP beta, together with CREB, may contribute to the cAMP responsiveness of the PEPCK promoter.

NCOA1 (Nuclear receptor coactivator 1) increases the expression of [this protein] by transcriptional regulation (indirect).
  Evidence (PMID 16891307; Homo sapiens, Hep-G2 cell): Overexpression of SRC1 and PGC1alpha by recombinant adenoviruses led to a significant up-regulation of well characterized HNF4alpha-dependent genes (ApoCIII, ApoAV, PEPCK, AldoB, OTC, and CYP7A1) and forced HepG2 cells toward a more differentiated phenotype as demonstrated by increased ureogenic rate.

PPARGC1A (Peroxisome proliferator-activated receptor gamma coactivator 1-alpha) increases the expression of [this protein] by transcriptional regulation (indirect).
  Evidence (PMID 16891307; Homo sapiens, Hep-G2 cell): Overexpression of SRC1 and PGC1alpha by recombinant adenoviruses led to a significant up-regulation of well characterized HNF4alpha-dependent genes (ApoCIII, ApoAV, PEPCK, AldoB, OTC, and CYP7A1) and forced HepG2 cells toward a more differentiated phenotype as demonstrated by increased ureogenic rate.

NR0B2 (Nuclear receptor subfamily 0 group B member 2) represses the expression of [this protein] by transcriptional regulation (indirect).
  Evidence (PMID 17094771; Homo sapiens): SHP repressed C/EBPalpha (CCAAT/enhancer-binding protein alpha)-driven transcription of PEPCK through direct interaction with C/EBPalpha protein both in vitro and in vivo. The formation of an active transcriptional complex of C/EBPalpha and its binding to DNA was inhibited by SHP, resulting in the inhibition of PEPCK gene transcription.

RELA (Transcription factor p65) represses the expression of [this protein] by transcriptional regulation (indirect).
  Evidence (PMID 20137375; Homo sapiens, liver): NF-kappaB p65 was shown to inhibit transcription of phosphoenolpyruvate carboxykinase (PEPCK), a rate-limiting enzyme in gluconeogenesis in the liver

Regulated entity: PCK2
Identifier: Q16822
Protein name: Phosphoenolpyruvate carboxykinase [GTP], mitochondrial